ModelSEED biochemistry: EC 1.1.1 (part 21 of 21)

2397 reactions.

rxn03056 | 5-carboxymethyl-2-hydroxymuconic-semialdehyde:NADP+ oxidoreductase | H2O + NADP + 5-Carboxymethyl-2-hydroxymuconic semialdehyde => NADPH + 2 H+ + 5-Carboxymethyl-2-hydroxymuconate | EC 1.1.1.312, 1.2.1.45; dG'0 -9.3 +/- 0.4 kcal/mol (eQuilibrator); KEGG R04419
rxn03078 | 4-carboxy-2-hydroxy-cis,cis-muconate-6-semialdehyde:NADP+ 6-oxidoreductase | H2O + NADP + 4-Carboxy-2-hydroxymuconate semialdehyde => NADPH + 2 H+ + 4-Carboxy-2-hydroxy-cis,cis-muconate | EC 1.1.1.312, 1.2.1.45; dG'0 -9.3 +/- 0.4 kcal/mol (eQuilibrator); KEGG R04453; also called 4-Carboxy-2-hydroxy-cis,cis-muconate-6-semialdehyde:NADP+; 6-oxidoreductase
rxn06187 | isethionate:NADP+ oxidoreductase | Sulfoacetaldehyde + AH2 <=> Isethionate + A | EC 1.1.1.313; KEGG R02600; MetaCyc RXN-12148; also called isfD (gene name); sulfoacetaldehyde reductase; not balanced as written (MI:H:2/N:1/R:1)
rxn39348 | isethionate:NADP+ oxidoreductase | NADPH + H+ + Sulfoacetaldehyde <=> NADP + Isethionate | EC 1.1.1.313; dG'0 -6.9 +/- 0.3 kcal/mol (eQuilibrator); KEGG R02600; MetaCyc RXN-12148; Rhea 29591, 29592, 29593, 29594
rxn16388 | R09546 | NADP + Germacra-1(10),4,11(13)-trien-12-ol <=> NADPH + H+ + Germacra-1(10),4,11(13)-trien-12-al | EC 1.1.1.314; dG'0 6.9 +/- 0.3 kcal/mol (eQuilibrator); KEGG R09546; MetaCyc RXN-8969; Rhea 30159, 30160, 30161, 30162; also called germacra-1(10),4,11(13)-trien-12-ol:NADP+ oxidoreductase; germacrene A alcohol dehydrogenase
rxn16389 | R09547 | H2O + NADP + Germacra-1(10),4,11(13)-trien-12-al => NADPH + 2 H+ + Germacrene A acid | EC 1.1.1.314; dG'0 -8.6 +/- 0.4 kcal/mol (eQuilibrator); KEGG R09547; MetaCyc RXN-8970; Rhea 30163, 30164, 30165, 30166; also called germacra-1(10),4,11(13)-trien-12-ol:NADP+ oxidoreductase; germacrene A alcohol dehydrogenase
rxn16390 | germacra-1(10),4,11(13)-trien-12-ol:NADP+ oxidoreductase | H2O + 2 NADP + Germacra-1(10),4,11(13)-trien-12-ol <=> 2 NADPH + 3 H+ + Germacrene A acid | EC 1.1.1.314; dG'0 -1.7 +/- 0.6 kcal/mol (eQuilibrator); KEGG R09548; MetaCyc RXN-12449; Rhea 30667, 30668, 30669, 30670; also called germacrene A alcohol dehydrogenase
rxn02183 | 11-cis-retinol:NAD+ oxidoreductase | NADH + H+ + 11-cis-Retinal <=> NAD + 11-cis-Retinol | EC 1.1.1.315; dG'0 -0.7 +/- 1.4 kcal/mol (openTECR); KEGG R03048; Rhea 42060, 42061, 42062, 42063
rxn22993 | RDH5 (gene name) | NAD + 11C-Retinol-RALBPs <=> NADH + H+ + 11C-Retinal-RALBPs | EC 1.1.1.315; MetaCyc RXN-12551; also called 11-cis-retinol dehydrogenase; 11-cis-retinol:NAD+ oxidoreductase
rxn23754 | L-galactose 1-dehydrogenase | NAD + beta-L-galactose <=> NADH + H+ + L-Galactono-1,4-lactone | EC 1.1.1.316; dG'0 -3.7 +/- 1.2 kcal/mol (openTECR); MetaCyc RXN-1884; also called L-GalDH; L-galactose dehydrogenase; L-galactose:NAD+ 1-oxidoreductase
rxn16647 | raucaffrinoline:NADP+ oxidoreductase | NADP + Raucaffrinoline <=> NADPH + H+ + Perakine | EC 1.1.1.317; KEGG R09806; MetaCyc RXN-12673, RXNMETA-12673; Rhea 31675, 31676, 31677, 31678; also called perakine reductase
rxn16770 | eugenol:NADP+ oxidoreductase (coniferyl ester reducing) | NADP + Carboxylic acid + Eugenol <=> NADPH + H+ + Coniferyl ester | EC 1.1.1.318; KEGG R09930
rxn23259 | eugenol synthase | NADP + Eugenol + Carboxylates <=> NADPH + H+ + Coniferyl-Esters | EC 1.1.1.318; MetaCyc RXN-12939
rxn23260 | eugenol synthase | NADPH + Coniferyl acetate => NADP + Acetate + Eugenol | EC 1.1.1.318; dG'0 -22.1 +/- 0.6 kcal/mol (eQuilibrator); KEGG R10248; MetaCyc RXN-9245; Rhea 24690, 24691, 24692, 24693
rxn16771 | eugenol:NADP+ oxidoreductase (coniferyl acetate reducing) | NADPH + Coniferyl acetate => NADP + Acetate + Isoeugenol | EC 1.1.1.319; dG'0 -22.8 +/- 0.6 kcal/mol (eQuilibrator); KEGG R09931; MetaCyc RXN-9246; Rhea 24694, 24695, 24696, 24697; also called isoeugenol synthase
rxn16772 | (S)-benzoin:NADP+ oxidoreductase | NADP + (S)-Benzoin <=> NADPH + H+ + Benzil | EC 1.1.1.320; dG'0 6.4 +/- 0.3 kcal/mol (eQuilibrator); KEGG R09932; MetaCyc RXN-12898; Rhea 25968, 25969, 25970, 25971; also called benzil reductase [(S)-benzoin-forming]
rxn42907 | unnamed reaction | NADP + 2-hydroxy-1-phenyl-1-propanone <=> NADPH + H+ + Pyruvophenone | EC 1.1.1.320; dG'0 6.4 +/- 0.3 kcal/mol (eQuilibrator); MetaCyc RXN-14054; Rhea 31891, 31892, 31893, 31894
rxn16773 | (R)-benzoin:NADP+ oxidoreductase | NADP + (R)-Benzoin <=> NADPH + H+ + Benzil | EC 1.1.1.321; dG'0 6.4 +/- 0.3 kcal/mol (eQuilibrator); KEGG R09933; MetaCyc RXN-12897; Rhea 25964, 25965, 25966, 25967; also called benzil reductase [(R)-benzoin forming]
rxn16830 | (-)-endo-fenchol:NAD+ oxidoreductase | NAD + Fenchyl alcohol <=> NADH + H+ + Fenchone | EC 1.1.1.322; dG'0 2.2 +/- 0.4 kcal/mol (eQuilibrator); KEGG R09984
rxn16831 | (-)-endo-fenchol:NADP+ oxidoreductase | NADP + Fenchyl alcohol <=> NADPH + H+ + Fenchone | EC 1.1.1.322; dG'0 2.2 +/- 0.4 kcal/mol (eQuilibrator); KEGG R09985
rxn16832 | (+)-thujan-3-ol:NAD+ oxidoreductase | NAD + (+)-Thujan-3-ol <=> NADH + H+ + (+)-Thujan-3-one | EC 1.1.1.323; dG'0 2.2 +/- 0.4 kcal/mol (eQuilibrator); KEGG R09986; MetaCyc RXN-12956; also called (+)-thujan-3-ol dehydrogenase
rxn16833 | (+)-thujan-3-ol:NADP+ oxidoreductase | NADP + (+)-Thujan-3-ol <=> NADPH + H+ + (+)-Thujan-3-one | EC 1.1.1.323; dG'0 2.2 +/- 0.4 kcal/mol (eQuilibrator); KEGG R09987; MetaCyc RXN-12956; also called (+)-thujan-3-ol dehydrogenase
rxn23273 | (+)-thujan-3-ol dehydrogenase | (+)-Thujan-3-ol + NAD-P-OR-NOP <=> H+ + (+)-Thujan-3-one + NADH-P-OR-NOP | EC 1.1.1.323; MetaCyc RXN-12956
rxn14222 | (6E)-8-hydroxygeraniol:NADP+ oxidoreductase | 2 NADP + 8-Hydroxygeraniol <=> 2 NADPH + 2 H+ + 8-Oxogeranial | EC 1.1.1.324; dG'0 13.8 +/- 0.6 kcal/mol (eQuilibrator); KEGG R08499; MetaCyc RXN-12961; Rhea 32659, 32660, 32661, 32662; also called 8-hydroxygeraniol dehydrogenase; 8-hydroxygeraniol:NADP+ oxidoreductase
rxn16835 | L-threo-7,8-dihydrobiopterin:NADP+ oxidoreductase | NADP + L-threo-7,8-Dihydrobiopterin <=> NADPH + H+ + Sepiapterin | EC 1.1.1.325; dG'0 1.9 +/- 0.3 kcal/mol (openTECR); KEGG R09989; MetaCyc RXN-13222; also called sepiapterin reductase (L-threo-7,8-dihydrobiopterin forming)
rxn16836 | L-threo-tetrahydrobiopterin:NADP+ oxidoreductase | 2 NADP + L-threo-Tetrahydrobiopterin <=> 2 NADPH + 2 H+ + 6-Pyruvoyltetrahydropterin | EC 1.1.1.325; dG'0 14.0 +/- 0.7 kcal/mol (eQuilibrator); KEGG R09990
rxn23329 | sepiapterin reductase [(6S)-tetrahydrobiopterin-forming] | 2 NADP + (6S)-5,6,7,8-tetrahydrobiopterin <=> 2 NADPH + 2 H+ + 6-Pyruvoyltetrahydropterin | EC 1.1.1.325; dG'0 14.0 +/- 0.7 kcal/mol (eQuilibrator); MetaCyc RXN-13030; Rhea 32623, 32624, 32625, 32626
rxn23479 | RXN-13223.c | NADP + (6S)-5,6,7,8-tetrahydrobiopterin <=> NADPH + H+ + 6-Lactoyl-5,6,7,8-tetrahydropterin | EC 1.1.1.325; MetaCyc RXN-13223
rxn16834 | 10-hydroxy-alpha-humulene:NAD+ oxidoreductase | NAD + 10-Hydroxy-alpha-humulene <=> NADH + H+ + Zerumbone | EC 1.1.1.326; dG'0 2.2 +/- 0.4 kcal/mol (eQuilibrator); KEGG R09988; MetaCyc RXN-10629; Rhea 32327, 32328, 32329, 32330; also called zerumbone synthase
rxn40025 | 3,3'-bipyridine-2,2',5,5',6,6'-hexol:NAD+ 11-oxidoreductase | NAD + 3,3'-bipyridine-2,2',5,5',6,6'-hexol => NADH + Blue pigment | EC 1.1.1.328; KEGG R10131; Rhea 34023, 34024, 34025, 34026
rxn46574 | unnamed reaction | 3,3'-bipyridine-2,2',5,5',6,6'-hexol + NAD-P-OR-NOP <=> Blue pigment + NADH-P-OR-NOP | EC 1.1.1.328; MetaCyc RXN-13069
rxn06038 | (3R)-3-Hydroxyacyl-CoA:NADP+ oxidoreductase | NADP + (R)-3-Hydroxyacyl-CoA <=> NADPH + H+ + 3-Oxoacyl-CoA | EC 1.1.1.330, 1.1.1.36; KEGG R01779; Rhea 48680, 48681, 48682, 48683
rxn40562 | unnamed reaction | NAD-P-OR-NOP + 3-hydroxy-eicosatrienoyl-CoA <=> H+ + NADH-P-OR-NOP + 3-oxo-eicosatrienoyl-CoA | EC 1.1.1.330; MetaCyc RXN-12994
rxn40024 | (-)-secoisolariciresinol:NAD+ oxidoreductase | 2 NAD + Secoisolariciresinol <=> 2 NADH + 2 H+ + Matairesinol | EC 1.1.1.331; KEGG R10129; MetaCyc RXN-13433; Rhea 33887, 33888, 33889, 33890
rxn40023 | chanoclavine-I:NAD+ oxidoreductase | NAD + Chanoclavine-I <=> NADH + H+ + Chanoclavine-I aldehyde | EC 1.1.1.332; dG'0 6.9 +/- 0.3 kcal/mol (eQuilibrator); KEGG R10128; Rhea 33891, 33892, 33893, 33894
rxn43395 | unnamed reaction | NAD + chanoclavin <=> NADH + H+ + Chanoclavine-I aldehyde | EC 1.1.1.332; dG'0 6.9 +/- 0.3 kcal/mol (eQuilibrator); MetaCyc RXN-13468
rxn37040 | RXN-11081.c.metaexp.NAD_NADH | NADH + H+ + DPX <=> NAD + decaprenylphosphoryl-beta-D-arabinofuranose | EC 1.1.1.333; dG'0 -2.2 +/- 0.4 kcal/mol (eQuilibrator); KEGG R10113; MetaCyc RXN-11081; Rhea 33895, 33896, 33897, 33898; also called trans,octacis-decaprenylphospho-beta-D-arabinofuranose:NAD+ 2-oxidoreductase
rxn40013 | ecgonine methyl ester:NADP+ oxidoreductase | NADP + Methyl ecgonine <=> NADPH + H+ + Ecgonone methyl ester | EC 1.1.1.334; dG'0 1.9 +/- 0.4 kcal/mol (eQuilibrator); KEGG R10114
rxn45847 | unnamed reaction | NADP + Methyl ecgonine <=> NADPH + H+ + 2-carbomethoxy-3-tropinone | EC 1.1.1.334; dG'0 1.9 +/- 0.4 kcal/mol (eQuilibrator); MetaCyc RXN-13587; Rhea 34211, 34212, 34213, 34214
rxn40032 | UDP-N-acetyl-2-amino-2-deoxy-alpha-D-glucuronate:NAD+ 3-oxidoreductase | NAD + UDP-N-acetyl-D-glucosaminouronate <=> NADH + H+ + UDP-2-acetamido-2-deoxy-alpha-D-ribo-hex-3-uluronate | EC 1.1.1.335; dG'0 2.2 +/- 0.4 kcal/mol (eQuilibrator); KEGG R10140; MetaCyc RXN-13585; Rhea 33579, 33580, 33581, 33582; also called UDP-N-acetyl-2-amino-2-deoxy--D-glucuronate:NAD+ 3-oxidoreductase
rxn45114 | unnamed reaction | NAD + (S)-2-Hydroxyacid <=> NADH + 2 H+ + 2-Oxo-carboxylates | EC 1.1.1.337; MetaCyc RXN-13927
rxn40067 | dTDP-6-deoxy-beta-L-talose:NAD+ 4-oxidoreductase | NAD + dTDP-6-deoxy-L-talose <=> NADH + H+ + dTDP-4-oxo-L-rhamnose | EC 1.1.1.339; dG'0 2.2 +/- 0.4 kcal/mol (eQuilibrator); KEGG R10190; MetaCyc RXN-13749; Rhea 34447, 34448, 34449, 34450
rxn23086 | 11beta-hydroxy-1-deoxypentalante dehydrogenase | NAD + 11beta-hydroxy-1-deoxypentalenate <=> NADH + H+ + 1-deoxy-11-oxopentalenate | EC 1.1.1.340, 1.14.13.-; MetaCyc RXN-12658; Rhea 34559, 34560, 34561, 34562
rxn40045 | 1-deoxy-11beta-hydroxypentalenate:NAD+ oxidoreductase | NAD + 1-Deoxy-11beta-hydroxypentalenate <=> NADH + H+ + 1-Deoxy-11-oxopentalenate | EC 1.1.1.340; KEGG R10156
rxn11040 | RXN-3341.c | NAD + 6-Phospho-D-gluconate <=> NADH + CO2 + D-Ribulose5-phosphate | EC 1.1.1.343, 1.1.1.44; KEGG R10221; MetaCyc 6PGLUCONDEHYDROG-RXN, RXN-3341; Rhea 33023, 33024, 33025, 33026; also called 6-phospho-D-gluconate:NAD+ 2-oxidoreductase (decarboxylating); 6-phosphogluconic carboxylase; 6-phosphogluconic dehydrogenase; 6PGD
rxn27625 | Phosphogluconate dehydrogenase (decarboxylating) | NAD + 6-Phospho-D-gluconate <=> NADH + CO2 + D-Ribulose5-phosphate | EC 1.1.1.343, 1.1.1.44; KEGG R10221; MetaCyc 6PGLUCONDEHYDROG-RXN, RXN-3341; Rhea 33023, 33024, 33025, 33026; also called 6-phospho-D-gluconate:NAD+ 2-oxidoreductase (decarboxylating); 6-phosphogluconic carboxylase; 6-phosphogluconic dehydrogenase; 6PGD; obsolete duplicate of rxn11040, rxn33499, rxn33549, rxn38007, rxn38010
rxn33499 | Phosphogluconate dehydrogenase (decarboxylating)-(NAD) | NAD + 6-Phospho-D-gluconate <=> NADH + CO2 + D-Ribulose5-phosphate | EC 1.1.1.343, 1.1.1.44; KEGG R10221; MetaCyc 6PGLUCONDEHYDROG-RXN, RXN-3341; Rhea 33023, 33024, 33025, 33026; also called 6-phospho-D-gluconate:NAD+ 2-oxidoreductase (decarboxylating); 6-phosphogluconic carboxylase; 6-phosphogluconic dehydrogenase; 6PGD; obsolete duplicate of rxn11040, rxn27625, rxn33549, rxn38007, rxn38010
rxn33549 | Phosphogluconate dehydrogenase (decarboxylating)-(NAD) | NAD + 6-Phospho-D-gluconate <=> NADH + CO2 + D-Ribulose5-phosphate | EC 1.1.1.343, 1.1.1.44; KEGG R10221; MetaCyc 6PGLUCONDEHYDROG-RXN, RXN-3341; Rhea 33023, 33024, 33025, 33026; also called 6-phospho-D-gluconate:NAD+ 2-oxidoreductase (decarboxylating); 6-phosphogluconic carboxylase; 6-phosphogluconic dehydrogenase; 6PGD; obsolete duplicate of rxn11040, rxn27625, rxn33499, rxn38007, rxn38010
rxn38007 | RXN-3341.e | NAD + 6-Phospho-D-gluconate <=> NADH + CO2 + D-Ribulose5-phosphate | EC 1.1.1.343, 1.1.1.44; KEGG R10221; MetaCyc 6PGLUCONDEHYDROG-RXN, RXN-3341; Rhea 33023, 33024, 33025, 33026; also called 6-phospho-D-gluconate:NAD+ 2-oxidoreductase (decarboxylating); 6-phosphogluconic carboxylase; 6-phosphogluconic dehydrogenase; 6PGD; obsolete duplicate of rxn11040, rxn27625, rxn33499, rxn33549, rxn38010
rxn38010 | RXN-3341.n | NAD + 6-Phospho-D-gluconate <=> NADH + CO2 + D-Ribulose5-phosphate | EC 1.1.1.343, 1.1.1.44; KEGG R10221; MetaCyc 6PGLUCONDEHYDROG-RXN, RXN-3341; Rhea 33023, 33024, 33025, 33026; also called 6-phospho-D-gluconate:NAD+ 2-oxidoreductase (decarboxylating); 6-phosphogluconic carboxylase; 6-phosphogluconic dehydrogenase; 6PGD; obsolete duplicate of rxn11040, rxn27625, rxn33499, rxn33549, rxn38007
rxn44898 | unnamed reaction | dTDP-6-deoxy-L-talose + NAD-P-OR-NOP <=> H+ + dTDP-4-oxo-L-rhamnose + NADH-P-OR-NOP | EC 1.1.1.344; MetaCyc RXN-14184
rxn40085 | (R)-2-hydroxycarboxylate:NAD+ oxidoreductase | NAD + (R)-2-Hydroxyacid <=> NADH + 2 H+ + 2-Oxo acid | EC 1.1.1.345; KEGG R10222
rxn45233 | unnamed reaction | NAD + D-2-Hydroxyisocaproate <=> NADH + H+ + 4MOP | EC 1.1.1.345; dG'0 6.1 +/- 0.7 kcal/mol (eQuilibrator); MetaCyc RXN-16245; Rhea 10052, 10053, 10054, 10055
rxn14063 | 2-dehydro-L-idonate:NADP+ 5-oxidoreductase | NADP + L-Sorbosonate <=> NADPH + H+ + 2,5-diketo-D-gluconate | EC 1.1.1.346; dG'0 3.9 +/- 0.4 kcal/mol (openTECR); KEGG R08878; MetaCyc RXN0-7020; Rhea 35111, 35112, 35113, 35114
rxn19092 | geraniol dehydrogenase | NAD + Geraniol <=> NADH + H+ + Geranial | EC 1.1.1.347; dG'0 6.9 +/- 0.3 kcal/mol (eQuilibrator); KEGG R10308; MetaCyc ALCOHOL-DEHYDROGENASE-NADP+-RXN, RXN-11968; Rhea 34347, 34348, 34349, 34350; also called geraniol:NAD+ oxidoreductase
rxn37421 | RXN-9480.c.metaexp.NADP_NADPH | NADPH + 2 H+ + hexanoyl-1,3,6,8-tetrahydroxy-anthraquinone <=> NADP + (1'S)-averantin | EC 1.1.1.349; KEGG R10309; MetaCyc RXN-9480; Rhea 35447, 35448, 35449, 35450; also called (1'S)-averantin:NADP+ oxidoreductase
rxn01115 | 6-phospho-D-gluconate:NADP+ 2-oxidoreductase (decarboxylating) | NADP + 6-Phospho-D-gluconate <=> NADPH + CO2 + D-Ribulose5-phosphate | EC 1.1.1.351, 1.1.1.44; KEGG R01528; MetaCyc 6PGLUCONDEHYDROG-RXN, RXN-9952; BiGG GND, GND1, GND2, PGDH, PGDHr; Rhea 10116, 10117, 10118, 10119; also called 6-phospho-D-gluconate dehydrogenase; 6-phosphogluconate dehydrogenase; 6-phosphogluconate dehydrogenase (decarboxylating); 6-phosphogluconate dehydrogenase, decarboxylating
rxn19016 | Phosphogluconate dehydrogenase (decarboxylating) | 6-Phospho-D-gluconate + NAD-P-OR-NOP <=> CO2 + D-Ribulose5-phosphate + NADH-P-OR-NOP | EC 1.1.1.351, 1.1.1.44; MetaCyc 6PGLUCONDEHYDROG-RXN; also called 6-phosphogluconic carboxylase; 6-phosphogluconic dehydrogenase; 6PGD; Phosphogluconic acid dehydrogenase
rxn27623 | Phosphogluconate dehydrogenase (decarboxylating) | 6-Phospho-D-gluconate + NAD-P-OR-NOP <=> CO2 + D-Ribulose5-phosphate + NADH-P-OR-NOP | EC 1.1.1.351, 1.1.1.44; MetaCyc 6PGLUCONDEHYDROG-RXN; also called 6-phosphogluconic carboxylase; 6-phosphogluconic dehydrogenase; 6PGD; Phosphogluconic acid dehydrogenase; obsolete duplicate of rxn19016, rxn38005, rxn38008
rxn27624 | Phosphogluconate dehydrogenase (decarboxylating) | NADP + 6-Phospho-D-gluconate <=> NADPH + CO2 + D-Ribulose5-phosphate | EC 1.1.1.351, 1.1.1.44; KEGG R01528; MetaCyc 6PGLUCONDEHYDROG-RXN, RXN-9952; BiGG GND, GND1, GND2, PGDH, PGDHr; Rhea 10116, 10117, 10118, 10119; also called 6-Phospho-D-gluconate:NADP+ 2-oxidoreductase (decarboxylating); 6-phospho-D-gluconate dehydrogenase; 6-phospho-D-gluconate:NADP+ 2-oxidoreductase (decarboxylating); 6-phosphogluconate dehydrogenase; obsolete duplicate of rxn01115, rxn33304, rxn33323, rxn38006, rxn38009
rxn33304 | Phosphogluconate dehydrogenase (decarboxylating)-(NADP) | NADP + 6-Phospho-D-gluconate <=> NADPH + CO2 + D-Ribulose5-phosphate | EC 1.1.1.351, 1.1.1.44; KEGG R01528; MetaCyc 6PGLUCONDEHYDROG-RXN, RXN-9952; BiGG GND, GND1, GND2, PGDH, PGDHr; Rhea 10116, 10117, 10118, 10119; also called 6-Phospho-D-gluconate:NADP+ 2-oxidoreductase (decarboxylating); 6-phospho-D-gluconate dehydrogenase; 6-phospho-D-gluconate:NADP+ 2-oxidoreductase (decarboxylating); 6-phosphogluconate dehydrogenase; obsolete duplicate of rxn01115, rxn27624, rxn33323, rxn38006, rxn38009
rxn33323 | Phosphogluconate dehydrogenase (decarboxylating)-(NADP) | NADP + 6-Phospho-D-gluconate <=> NADPH + CO2 + D-Ribulose5-phosphate | EC 1.1.1.351, 1.1.1.44; KEGG R01528; MetaCyc 6PGLUCONDEHYDROG-RXN, RXN-9952; BiGG GND, GND1, GND2, PGDH, PGDHr; Rhea 10116, 10117, 10118, 10119; also called 6-Phospho-D-gluconate:NADP+ 2-oxidoreductase (decarboxylating); 6-phospho-D-gluconate dehydrogenase; 6-phospho-D-gluconate:NADP+ 2-oxidoreductase (decarboxylating); 6-phosphogluconate dehydrogenase; obsolete duplicate of rxn01115, rxn27624, rxn33304, rxn38006, rxn38009
rxn38005 | Phosphogluconate dehydrogenase (decarboxylating) | 6-Phospho-D-gluconate + NAD-P-OR-NOP <=> CO2 + D-Ribulose5-phosphate + NADH-P-OR-NOP | EC 1.1.1.351, 1.1.1.44; MetaCyc 6PGLUCONDEHYDROG-RXN; also called 6-phosphogluconic carboxylase; 6-phosphogluconic dehydrogenase; 6PGD; Phosphogluconic acid dehydrogenase; obsolete duplicate of rxn19016, rxn27623, rxn38008
rxn38006 | phosphogluconate dehydrogenase (decarboxylating) | NADP + 6-Phospho-D-gluconate <=> NADPH + CO2 + D-Ribulose5-phosphate | EC 1.1.1.351, 1.1.1.44; KEGG R01528; MetaCyc 6PGLUCONDEHYDROG-RXN, RXN-9952; BiGG GND, GND1, GND2, PGDH, PGDHr; Rhea 10116, 10117, 10118, 10119; also called 6-Phospho-D-gluconate:NADP+ 2-oxidoreductase (decarboxylating); 6-phospho-D-gluconate dehydrogenase; 6-phospho-D-gluconate:NADP+ 2-oxidoreductase (decarboxylating); 6-phosphogluconate dehydrogenase; obsolete duplicate of rxn01115, rxn27624, rxn33304, rxn33323, rxn38009
rxn38008 | Phosphogluconate dehydrogenase (decarboxylating) | 6-Phospho-D-gluconate + NAD-P-OR-NOP <=> CO2 + D-Ribulose5-phosphate + NADH-P-OR-NOP | EC 1.1.1.351, 1.1.1.44; MetaCyc 6PGLUCONDEHYDROG-RXN; also called 6-phosphogluconic carboxylase; 6-phosphogluconic dehydrogenase; 6PGD; Phosphogluconic acid dehydrogenase; obsolete duplicate of rxn19016, rxn27623, rxn38005
rxn38009 | phosphogluconate dehydrogenase (decarboxylating) | NADP + 6-Phospho-D-gluconate <=> NADPH + CO2 + D-Ribulose5-phosphate | EC 1.1.1.351, 1.1.1.44; KEGG R01528; MetaCyc 6PGLUCONDEHYDROG-RXN, RXN-9952; BiGG GND, GND1, GND2, PGDH, PGDHr; Rhea 10116, 10117, 10118, 10119; also called 6-Phospho-D-gluconate:NADP+ 2-oxidoreductase (decarboxylating); 6-phospho-D-gluconate dehydrogenase; 6-phospho-D-gluconate:NADP+ 2-oxidoreductase (decarboxylating); 6-phosphogluconate dehydrogenase; obsolete duplicate of rxn01115, rxn27624, rxn33304, rxn33323, rxn38006
rxn25609 | RXN-9483.c | NAD + (1'S,5'S)-hydroxyaverantin <=> NADH + H+ + 5'-ketoaverantin | EC 1.1.1.352; dG'0 6.4 +/- 0.3 kcal/mol (eQuilibrator); KEGG R10310; MetaCyc RXN-9483; Rhea 35475, 35476, 35477, 35478; also called (1'S,5'S)-hydroxyaverantin:NAD+ oxidoreductase
rxn25610 | RXN-9484.c | NAD + (1'S,5'R)-hydroxyaverantin <=> NADH + H+ + 5'-ketoaverantin | EC 1.1.1.352; dG'0 6.4 +/- 0.3 kcal/mol (eQuilibrator); MetaCyc RXN-9484; Rhea 35479, 35480, 35481, 35482
rxn25617 | RXN-9490.c | NADPH + H+ + 3-(2-(acetyloxy)ethyl)-2,3-dihydro-2,4,6,8-tetrahydroxyanthra(2,3-b)furan-5,10-dione <=> NADP + 9,10-Anthracenedione, 2-(3-(acetyloxy)-1-(hydroxymethyl)propyl)-1,3,6,8-tetrahydroxy-, (-)- | EC 1.1.1.353; MetaCyc RXN-9490
rxn39957 | versicolorone:NADP+ oxidoreductase | NADP + Versicolorone <=> NADPH + 1'-Hydroxyversicolorone | EC 1.1.1.353; KEGG R09756; Rhea 35691, 35692, 35693, 35694
rxn35719 | alcohol dehydrogenase [NAD(P)+] | NAD + 2-trans,6-trans-Farnesol <=> NADH + H+ + 2-trans,6-trans-Farnesal | EC 1.1.1.354, 1.1.1.71; dG'0 6.9 +/- 0.3 kcal/mol (eQuilibrator); KEGG R10412; MetaCyc ALCOHOL-DEHYDROGENASE-NADP+-RXN, RXN-13748; Rhea 37167, 37168, 37169, 37170; also called (2E,6E)-farnesol:NAD+ 1-oxidoreductase; alcohol dehydrogenase [NAD(P)]; alcohol:NAD(P)+ oxidoreductase; aldehyde reductase (NADPH/NADH)
rxn40221 | kanamycin A:NADP+ oxidoreductase | NADP + Kanamycin A <=> NADPH + H+ + 2'-Dehydrokanamycin A | EC 1.1.1.355; dG'0 2.2 +/- 0.4 kcal/mol (eQuilibrator); KEGG R10417; MetaCyc RXN-14402; Rhea 35835, 35836, 35837, 35838
rxn25265 | RXN-8955.c | H+ + GDP-4-dehydro-3,6-dideoxymannose + NADH-P-OR-NOP <=> GDP-L-colitose + NAD-P-OR-NOP | EC 1.1.1.356; MetaCyc RXN-8955
rxn37385 | RXN-8955.c.metaexp.NAD_NADH | NADH + H+ + GDP-4-dehydro-3,6-dideoxymannose <=> NAD + GDP-L-colitose | EC 1.1.1.356; dG'0 -2.2 +/- 0.4 kcal/mol (eQuilibrator); KEGG R10420; MetaCyc RXN-8955; Rhea 36567, 36568, 36569, 36570; also called GDP-beta-L-colitose:NAD+ 4-oxidoreductase (5-epimerizing)
rxn40224 | 3alpha-hydroxysteroid:NAD+ 3-oxidoreductase | NAD + 3alpha-Hydroxysteroid <=> NADH + H+ + 3-Oxosteroid | EC 1.1.1.357; dG'0 2.2 +/- 0.4 kcal/mol (eQuilibrator); KEGG R10422
rxn43853 | unnamed reaction | NAD-P-OR-NOP + 3-alpha-Hydroxysteroids <=> H+ + 3-Oxosteroids + NADH-P-OR-NOP | EC 1.1.1.357, 1.1.1.50; MetaCyc RXN-13688
rxn41087 | unnamed reaction | D-Hexose + NAD-P-OR-NOP <=> H+ + D-Aldonolactones + NADH-P-OR-NOP | EC 1.1.1.359; MetaCyc RXN-14233
rxn40297 | D-glucose-6-phosphate:NAD+ oxidoreductase | NAD + D-glucose-6-phosphate <=> NADH + H+ + 3-Dehydro-D-glucose 6-phosphate | EC 1.1.1.361; dG'0 3.9 +/- 0.5 kcal/mol (eQuilibrator); KEGG R10519; MetaCyc RXN8J2-136; Rhea 37547, 37548, 37549, 37550
rxn39749 | aklavinone:NADP+ 7-oxidoreductase | NADPH + H+ + Aklaviketone <=> NADP + Aklavinone | EC 1.1.1.362; dG'0 -2.2 +/- 0.4 kcal/mol (eQuilibrator); KEGG R06682; MetaCyc RXN-14818; Rhea 37411, 37412, 37413, 37414
rxn00604 | D-glucose-6-phosphate:NADP+ 1-oxidoreductase | NADP + D-glucose-6-phosphate <=> NADPH + H+ + 6-phospho-D-glucono-1-5-lactone | EC 1.1.1.363, 1.1.1.49; dG'0 -1.0 +/- 1.1 kcal/mol (openTECR); KEGG R00835; MetaCyc GLU6PDEHYDROG-RXN; BiGG G6PDH, G6PDH2, G6PDH2er, G6PDH2r, G6PDHy, ZWF1; Rhea 15841, 15842, 15843, 15844; also called D-Glucose-6-phosphate:NADP+ 1-oxoreductase; Glucose-6-phosphate 1-dehydrogenase; glucose 6-phosphate dehydrogenase; glucose6-phosphatedehydrogenase
rxn30383 | glucose 6-phosphate dehydrogenase, endoplasmic reticulum | NADP + D-glucose-6-phosphate <=> NADPH + H+ + 6-phospho-D-glucono-1-5-lactone | EC 1.1.1.363, 1.1.1.49; dG'0 -1.0 +/- 1.1 kcal/mol (openTECR); KEGG R00835; MetaCyc GLU6PDEHYDROG-RXN; BiGG G6PDH, G6PDH2, G6PDH2er, G6PDH2r, G6PDHy, ZWF1; Rhea 15841, 15842, 15843, 15844; also called D-Glucose-6-phosphate:NADP+ 1-oxoreductase; D-glucose-6-phosphate:NADP+ 1-oxidoreductase; Glucose-6-phosphate 1-dehydrogenase; glucose 6-phosphate dehydrogenase; obsolete duplicate of rxn00604, rxn34218
rxn34218 | glucose 6-phosphate dehydrogenase | NADP + D-glucose-6-phosphate <=> NADPH + H+ + 6-phospho-D-glucono-1-5-lactone | EC 1.1.1.363, 1.1.1.49; dG'0 -1.0 +/- 1.1 kcal/mol (openTECR); KEGG R00835; MetaCyc GLU6PDEHYDROG-RXN; BiGG G6PDH, G6PDH2, G6PDH2er, G6PDH2r, G6PDHy, ZWF1; Rhea 15841, 15842, 15843, 15844; also called D-Glucose-6-phosphate:NADP+ 1-oxoreductase; D-glucose-6-phosphate:NADP+ 1-oxidoreductase; Glucose-6-phosphate 1-dehydrogenase; glucose6-phosphatedehydrogenase; obsolete duplicate of rxn00604, rxn30383
rxn48018 | unnamed reaction | D-glucose-6-phosphate + NAD-P-OR-NOP <=> H+ + 6-phospho-D-glucono-1-5-lactone + NADH-P-OR-NOP | EC 1.1.1.363; MetaCyc RXN-14819
rxn39720 | dTDP-6-deoxy-alpha-D-allose:NAD+ oxidoreductase | NAD + dTDP-6-deoxy-D-allose <=> NADH + H+ + dTDP-4-oxo-6-deoxy-D-allose | EC 1.1.1.364; dG'0 2.2 +/- 0.4 kcal/mol (eQuilibrator); KEGG R06438; Rhea 36679, 36680, 36681, 36682
rxn40699 | unnamed reaction | dTDP-6-deoxy-D-allose + NAD-P-OR-NOP <=> H+ + dTDP-4-oxo-6-deoxy-D-allose + NADH-P-OR-NOP | EC 1.1.1.364; MetaCyc RXN-15048
rxn40409 | UDP-2-acetamido-2,6-dideoxy-L-talose:NADP+ oxidoreductase | NADP + UDP-2-acetamido-2,6-dideoxy-beta-L-talose <=> NADPH + H+ + UDP-2-acetamido-2,6-dideoxy-beta-L-arabino-hexos-4-ulose | EC 1.1.1.367; dG'0 2.2 +/- 0.4 kcal/mol (eQuilibrator); KEGG R10665; Rhea 30835, 30836, 30837, 30838
rxn42800 | unnamed reaction | NAD-P-OR-NOP + UDP-2-acetamido-2,6-dideoxy-beta-L-talose <=> H+ + UDP-2-acetamido-2,6-dideoxy-beta-L-arabino-hexos-4-ulose + NADH-P-OR-NOP | EC 1.1.1.367; MetaCyc RXN-14994
rxn40453 | 2,3-dihydroxypropane-1-sulfonate:NAD+ 3-oxidoreductase | NAD + 2,3-Dihydroxypropane-1-sulfonate <=> NADH + H+ + 2-Hydroxy-3-oxopropane-1-sulfonate | EC 1.1.1.373; dG'0 6.4 +/- 0.3 kcal/mol (eQuilibrator); KEGG R10719; MetaCyc RXN-15299; Rhea 40511, 40512, 40513, 40514
rxn45817 | unnamed reaction | NAD + UDP-N-acetylglucosamine <=> NADH + H+ + UDP-2-deoxy-2-acetamido-3-dehydro-alpha-D-glucopyranose | EC 1.1.1.374; MetaCyc RXN-15615; Rhea 42660, 42661, 42662, 42663
rxn42281 | unnamed reaction | (S)-2-Hydroxyacid + NAD-P-OR-NOP <=> 2 H+ + 2-Oxo-carboxylates + NADH-P-OR-NOP | EC 1.1.1.375; MetaCyc RXN-15632
rxn41582 | unnamed reaction | L-Arabinofuranose + NAD-P-OR-NOP <=> H+ + L-Arabinono-1,4-lactone + NADH-P-OR-NOP | EC 1.1.1.376; MetaCyc RXN-8774
rxn42108 | unnamed reaction | L-Rhamnofuranose + NAD-P-OR-NOP <=> H+ + L-Rhamno-1,4-lactone + NADH-P-OR-NOP | EC 1.1.1.378; MetaCyc RXN-12158
rxn02687 | R03790 | NAD + (R)-Mandelate <=> NADH + H+ + Benzoylformate | EC 1.1.1.379, 1.2.1.-; dG'0 6.4 +/- 0.3 kcal/mol (eQuilibrator); KEGG R03790; MetaCyc RXN-15840; Rhea 43112, 43113, 43114, 43115
rxn46223 | unnamed reaction | NAD + Gulonate <=> NADH + H+ + FRUCTURONATE | EC 1.1.1.380; dG'0 6.4 +/- 0.3 kcal/mol (eQuilibrator); MetaCyc RXN-15920; Rhea 43496, 43497, 43498, 43499
rxn43923 | unnamed reaction | NADP + L-Allothreonine <=> NADPH + CO2 + Aminoacetone | EC 1.1.1.381; MetaCyc RXN-16001; Rhea 43524, 43525, 43526, 43527
rxn46792 | unnamed reaction | NAD + (R)-2,3-Dihydroxy-3-methylbutanoate <=> NADH + H+ + (S)-2-Acetolactate | EC 1.1.1.382; dG'0 6.4 +/- 0.3 kcal/mol (eQuilibrator); MetaCyc RXN-16060; Rhea 30627, 30628, 30629, 30630
rxn43048 | unnamed reaction | 2,3-Dihydroxy-3-methylvalerate + NAD-P-OR-NOP <=> H+ + 2-Aceto-2-hydroxybutanoate + NADH-P-OR-NOP | EC 1.1.1.383; MetaCyc RXN-16062
rxn39505 | dTDP-4-oxo-2,6-dideoxy-D-glucose:NADP+ 3-oxidoreductase | NADPH + H+ + dTDP-3,4-dioxo-2,6-dideoxy-D-glucose <=> NADP + dTDP-4-oxo-2,6-dideoxy-alpha-D-glucose | EC 1.1.1.384; dG'0 -2.2 +/- 0.4 kcal/mol (eQuilibrator); KEGG R05526; MetaCyc RXN-16262; Rhea 44624, 44625, 44626, 44627
rxn41949 | unnamed reaction | NAD + (2S)-2-amino-3-[(1R,2S,5R,6S)-5-hydroxy-7-oxabicyclo[4.1.0]heptan-2-yl]propanoate <=> NADH + H+ + 3-[(1R,2S,6R)-5-oxo-7-oxabicyclo[4.1.0]hept-2-yl]-L-alanine | EC 1.1.1.385; dG'0 2.2 +/- 0.4 kcal/mol (eQuilibrator); MetaCyc RXN-16285; Rhea 44628, 44629, 44630, 44631
rxn47039 | unnamed reaction | (+)-ipsdienol + NAD-P-OR-NOP <=> H+ + NADH-P-OR-NOP + 2,7-Octadien-4-one, 2-methyl-6-methylene- | EC 1.1.1.386; MetaCyc RXN-15051
rxn48484 | unnamed reaction | NAD + L-Serine <=> NADH + CO2 + Aminoacetaldehyde | EC 1.1.1.387; MetaCyc RXN-16008; Rhea 43628, 43629, 43630, 43631
rxn10902 | G6PDH1 | NAD + D-glucose-6-phosphate <=> NADH + H+ + 6-phospho-D-glucono-1-5-lactone | EC 1.1.1.388; dG'0 -1.0 +/- 1.5 kcal/mol (dGPredictor); KEGG R10520; MetaCyc RXN-16652; Rhea 38215, 38216, 38217, 38218; also called D-glucose-6-phosphate:NAD+ 1-oxidoreductase; glucose-6-phosphatedehydrogenase
rxn46576 | unnamed reaction | NAD + 2-keto-3-deoxy-L-galactonate <=> NADH + H+ + 2,5-Diketo-3-deoxy-D-gluconate | EC 1.1.1.389; dG'0 6.4 +/- 0.3 kcal/mol (eQuilibrator); MetaCyc RXN-16964; Rhea 47988, 47989, 47990, 47991
rxn45299 | unnamed reaction | NAD + sulfoquinovose <=> NADH + H+ + 6-deoxy-6-sulfo-D-glucono-1,5-lactone | EC 1.1.1.390; dG'0 -1.0 +/- 1.5 kcal/mol (dGPredictor); MetaCyc RXN-17096; Rhea 47896, 47897, 47898, 47899
rxn41954 | unnamed reaction | NAD + Isolithocholate <=> NADH + H+ + 3-Oxo-5beta-cholanate | EC 1.1.1.391; dG'0 2.2 +/- 0.4 kcal/mol (eQuilibrator); MetaCyc RXN-17409; Rhea 47508, 47509, 47510, 47511
rxn40732 | unnamed reaction | NADP + Cholate <=> NADPH + H+ + 3-dehydrocholate | EC 1.1.1.392; dG'0 2.2 +/- 0.4 kcal/mol (eQuilibrator); MetaCyc RXN-17412; Rhea 47500, 47501, 47502, 47503
rxn40771 | unnamed reaction | NADP + 3-beta-hydroxyglycyrrhetinate <=> NADPH + H+ + 3-Oxoglycyrrhetinate | EC 1.1.1.393; dG'0 2.2 +/- 0.4 kcal/mol (eQuilibrator); MetaCyc RXN-12687
rxn42270 | unnamed reaction | NADH + 4-hydroxy-2-methyl-3-oxo-4-farnesyl-3,4-dihydroquinoline-1-oxide => H2O + NAD + aurachin B | EC 1.1.1.394; MetaCyc RXN-17420; Rhea 48720, 48721, 48722, 48723
rxn41456 | unnamed reaction | NAD + 3-Hydroxyethylchlorophyllide a <=> NADH + H+ + 3-acetyl-3-devinylchlorophyllide a | EC 1.1.1.396; MetaCyc RXN-17424
rxn48401 | unnamed reaction | NAD + (2S,3R)-2-hydroxy-3-(1H-indol-3-yl)butanoate <=> NADH + H+ + (S)-beta-Methylindolepyruvate | EC 1.1.1.397; dG'0 6.4 +/- 0.3 kcal/mol (eQuilibrator); MetaCyc RXN-17529; Rhea 10176, 10177, 10178, 10179
rxn42328 | unnamed reaction | H2O + 2 NAD + 2-(glutathion-S-yl)-2-methylbut-3-en-1-ol <=> 2 NADH + 3 H+ + 2-(glutathion-S-yl)-2-methylbut-3-enoate | EC 1.1.1.398; dG'0 -2.0 +/- 0.6 kcal/mol (eQuilibrator); MetaCyc RXN-17599; Rhea 12156, 12157, 12158, 12159
rxn10432 | R08198 | NAD + (S)-2-Hydroxyglutarate <=> NADH + 2-Oxoglutarate + H+ | EC 1.1.1.399, 1.1.1.95; dG'0 6.5 +/- 0.1 kcal/mol (openTECR); KEGG R08198; MetaCyc RXN-16701; BiGG AHGDx; Rhea 57172, 57173, 57174, 57175; also called (S)-alpha-hydroxyglutarate dehydrogenase
rxn43568 | unnamed reaction | NAD + 2-methyl-1,2-propanediol <=> NADH + H+ + 2-hydroxy-2-methylpropanal | EC 1.1.1.400; dG'0 6.9 +/- 0.3 kcal/mol (eQuilibrator); MetaCyc RXN-17602; Rhea 23552, 23553, 23554, 23555
rxn22385 | L-2-keto-3-deoxyrhamnoate 4-dehydrogenase | NAD + 2-Dehydro-3-deoxy-L-rhamnonate <=> NADH + H+ + L-2,4-diketo-3-deoxyrhamnonate | EC 1.1.1.401; dG'0 6.3 +/- 0.3 kcal/mol (eQuilibrator); MetaCyc RXN-12095; Rhea 36499, 36500, 36501, 36502
rxn42315 | unnamed reaction | NADP + (2R,3S)-4-(phosphonatooxy)butane-1,2,3-triol <=> NADPH + H+ + (3R)-3,4-dihydroxy-1-(phosphonatooxy)butan-2-one | EC 1.1.1.402; dG'0 6.4 +/- 0.3 kcal/mol (eQuilibrator); MetaCyc RXN-17768; Rhea 49620, 49621, 49622, 49623
rxn42237 | unnamed reaction | NAD + D-Threitol <=> NADH + H+ + D-Erythrulose | EC 1.1.1.403; dG'0 6.2 +/- 0.4 kcal/mol (eQuilibrator); MetaCyc ERYTHRULOSE-REDUCTASE-RXN; Rhea 48748, 48749, 48750, 48751
rxn45886 | unnamed reaction | NAD + Tetrachlorohydroquinone <=> NADH + Chloranil | EC 1.1.1.404; MetaCyc RXN-18404; Rhea 51888, 51889, 51890, 51891
rxn47298 | unnamed reaction | NAD + Dulcose <=> NADH + H+ + keto-L-tagatose | EC 1.1.1.406; dG'0 6.4 +/- 0.5 kcal/mol (eQuilibrator); MetaCyc RXN-18467; Rhea 51688, 51689, 51690, 51691
rxn44466 | unnamed reaction | NAD + D-Talitol <=> NADH + H+ + D-Tagatose | EC 1.1.1.407; dG'0 2.2 +/- 1.0 kcal/mol (openTECR); MetaCyc RXN-18474; Rhea 51708, 51709, 51710, 51711
rxn41534 | unnamed reaction | NAD + (2S,3R)-2,3-dihydroxy-4-(phosphonooxy)butanoate <=> NADH + CO2 + Glycerone-phosphate | EC 1.1.1.408; MetaCyc RXN-18600; Rhea 52396, 52397, 52398, 52399
rxn44828 | unnamed reaction | NAD + 4-Phosphoerythronate <=> NADH + CO2 + Glycerone-phosphate | EC 1.1.1.409; MetaCyc RXN-18601; Rhea 52408, 52409, 52410, 52411
rxn47795 | unnamed reaction | NAD + (2R,3R)-2,3,4-trihydroxybutanoate <=> NADH + H+ + (3R)-3,4-dihydroxy-2-oxobutanoate | EC 1.1.1.410; dG'0 6.4 +/- 0.3 kcal/mol (eQuilibrator); MetaCyc RXN-18591; Rhea 52544, 52545, 52546, 52547
rxn46099 | unnamed reaction | NAD + Threonate <=> NADH + H+ + (3S)-3,4-dihydroxy-2-oxobutanoate | EC 1.1.1.411; dG'0 6.0 +/- 0.3 kcal/mol (eQuilibrator); MetaCyc RXN-18590; Rhea 52548, 52549, 52550, 52551
rxn40671 | unnamed reaction | NADP + (2R,3S)-2-decyl-3-hydroxytetradecanoate <=> NADPH + H+ + (2R)-2-decyl-3-oxotetradecanoate | EC 1.1.1.412; dG'0 6.4 +/- 0.3 kcal/mol (eQuilibrator); MetaCyc RXN-18565
rxn45618 | unnamed reaction | NADP + Virginiae-butanolides <=> NADPH + H+ + A-factor-type-lactones | EC 1.1.1.413; MetaCyc RXN-18649; Rhea 18941, 18942, 18943, 18944
rxn08575 | RXN0-5229.c | NAD + L-Galactonate <=> NADH + H+ + D-Tagaturonate | EC 1.1.1.414; dG'0 5.8 +/- 0.4 kcal/mol (eQuilibrator); MetaCyc RXN0-5229; BiGG GALCTLO; Rhea 30183, 30184, 30185, 30186; also called L-galactonate oxidoreductase